PBY1 (SGD:S000000298)
Organism: Saccharomyces cerevisiae S288C
Type: Gene Ontology causal activity model

Annotated activities:
- PBY1 has no recorded biological process [no data found: GO_REF:0000015]
- PBY1 has no recorded molecular function [no data found: GO_REF:0000015]
Other statements:
- PBY1 (located in P-body) [direct assay: PMID 17307817]
- PBY1 (located in cytoplasm) [high throughput direct assay: PMID 22842922]